ADAM19: pathway-derived functional interactions
Reactome functional interaction network. Organism: Homo sapiens.

ADAM19 is acted on by [expression control] CTCF, EP300, RAD21.
ADAM19 is functionally linked, without direction, to [same complex, shared input] SH3PXD2A.